Reaction: H2O + Isoamyl acetate <-> Acetate + 3-Methylbutanol (SABIO-RK)

Saccharomyces cerevisiae: Acting on ester bonds (EC 3.1), IAH1 (P41734). Source: Purification and characterization of isoamyl acetate-hydrolyzing esterase encoded by the IAH1 gene of Saccharomyces cerevisiae from a recombinant Escherichia coli (PMID 10855721).
  Isoamyl acetate + H2O => Acetate + 3-Methylbutanol; recombinant; pH 7, 25 °C; concentration(Isoamyl acetate) 0 to 0.1 M, specific enz. activity 0.0007416 katal g^-1, Km(Isoamyl acetate) 0.0403 M
  Acetate + 3-Methylbutanol => Isoamyl acetate + H2O; recombinant; pH 6, 25 °C; concentration(Acetate) 0.05 M, kcat 0.000285 s^-1, concentration(unknown compound) 0.084 mg/ml, concentration(3-Methylbutanol) 0.1 M
  Isoamyl acetate + H2O => Acetate + 3-Methylbutanol; recombinant; pH 6, 25 °C; concentration(3-Methylbutanol) 0.1 M, concentration(unknown compound) 0.084 mg/ml, kcat 179 s^-1